Atp13a4 (MGI:MGI:1924456)
GO-CAM causal activity model. Organism: Mus musculus.

Annotated activities:
- Atp13a4 has P-type calcium transporter activity [curator inference: PMID 19731010]
- Atp13a4 acts causally upstream of or within intracellular calcium ion homeostasis [direct assay: PMID 19731010]
Other statements:
- Atp13a4 (located in endoplasmic reticulum membrane) [direct assay: PMID 19731010]